# probable permease of ABC transporter (PA2307)

Organism: Pseudomonas aeruginosa PAO1
Location: Cytoplasmic Membrane
General function: transport

## Gene Ontology
Component: membrane
Process: transport